Candidate Homo sapiens genes, from OCR of the figure and alias matching: CD4, FAS, MTOR

Caption: Mechanisms of RSV T-cell interference as a potential immune evasion strategy. RSV infection is associated with an initial systemic T-cell lymphopenia that is quantitatively associated with disease severity. RSV may interfere with T-cell responses by inducing apoptosis (CD4+ and CD8+ T cells) (A), inducing increased expression of the programmed cell death 1 (PD-1) protein, which is inhibitory to activated T cells (CD8+ T cells) (B), and promoting activation of the mammalian target of rapamycin (mTOR) pathway, thus preventing memory CD8+ T-cell formation (C).
Paper: The Human Immune Response to Respiratory Syncytial Virus Infection. Clark D. Russell, et al. Clin Microbiol Rev. 2017 Apr;30(2):481-502. PMC5355638, F2
Pathway figure: Mechanisms of RSV T-cell interference as a potential immune evasion strategy
